HSDL1 (Homo sapiens): relations recorded in Comparative Toxicogenomics Database
Pathway Commons computed the links between genes from records about chemicals. Many just mean that two genes share a chemical or a treatment in the cited papers.

HSDL1 has its expression controlled by FGF2 [PMID 37664457].
HSDL1 is affected by Arsenic [PMID 25304211]; Arsenic Trioxide [PMID 15894607]; CGP 52608 [PMID 28238834]; N,N-diethyl-m-toluamide [PMID 27091632]; aflatoxin B1 [PMID 22100608, 27153756]; all-trans-retinoic acid [PMID 15894607, 33167477]; benzo[a]pyrene [PMID 27901495]; bisphenol A [PMID 29275510]; copper(II) sulfate [PMID 19549813]; coumarin [PMID 35688186]; cyclosporin A [PMID 20106945, 25562108]; doxorubicin [PMID 29803840]; fipronil [PMID 27091632]; ivermectin [PMID 32959892]; nickel sulfate [PMID 22714537]; paracetamol [PMID 26690555, 29067470, 33387578]; perfluorooctanoic acid [PMID 26879310]; sodium arsenite [PMID 22714537, 29361514]; sunitinib [PMID 31533062]; valproic acid [PMID 25979313, 29154799].
HSDL1 is in a complex with RORA.